Text mining of the figure suggests these Homo sapiens genes: CBX8, KPNA2, PRDM1, BCOR

Caption: Graphic abstract showing how the KPNA2/CBX8/PRDM1/c-FOS pathway works in BCa. The interaction of KPNA2 with CBX8 contributes to the development and progression of BCa by mediating the PRDM1/c-FOS pathway
Paper: KPNA2 interaction with CBX8 contributes to the development and progression of bladder cancer by mediating the PRDM1/c-FOS pathway. Fanchang Zeng, et al. J Transl Med. 2021;19:112. PMC7972191, F7
Pathway figure: Graphic abstract showing how the KPNA2/CBX8/PRDM1/c-FOS pathway works in BCa
